Kazald1 (MGI:MGI:2147606)
GO-CAM causal activity model. Organism: Mus musculus.

Annotated activities:
- Kazald1 acts causally upstream of or within extracellular matrix organization [PMID 18757743]
Other statements:
- Kazald1 (located in extracellular matrix) [PMID 18757743]
- Kazald1 (located in interstitial matrix (part of periosteum)) [PMID 18757743]